Caption: Proposed mechanism by which MED8 functions in oxidative stress signaling. In the wild-type background, the full-length MED8 associates with NOT2 as well as with other unknown “repressors” to suppress defense genes expression and decrease tolerance to oxidative stress as a consequence. In the med8 background, the lack of the MED8 C-terminal region potentially drives the dissociation from the repressor module, the expression of defense genes, and the activation of phytohormone-related pathways (for instance, the salicylic acid pathway), thus enhancing the tolerance to oxidative stress.
Paper: The Arabidopsis mediator complex subunit 8 regulates oxidative stress responses. Huaming He, et al. Plant Cell. 2021 Jun;33(6):2032-2057. PMC8290281, F10
Pathway figure: Arabidopsis mediator complex subunit 8 regulates oxidative stress responses
